EC 1.3.1.9: enoyl-[acyl-carrier-protein] reductase (NADH) (BRENDA) (part 8 of 14)
Subunits in Plasmodium falciparum: tetramer (4 * 38163, MALDI-TOF mass spectrometry) [Kapoor 2004b]; tetramer (4 * 38166, deduced from nucleotide sequence) [Kapoor 2004b]
Molecular weight in Plasmodium falciparum: 38163 Da (4 * 38163, MALDI-TOF mass spectrometry) [Kapoor 2004b]; 38166 Da (4 * 38166, deduced from nucleotide sequence) [Kapoor 2004b]; 150000 Da (gel filtration) [Kapoor 2004b]
pH optimum in Plasmodium falciparum: 7.5 (activity assay) [Chhibber 2006, Banerjee 2008]; 7.4 (activity assay) [Tasdemir 2006, Tasdemir 2005]; 7.5 (assay at) [Kapoor 2009]
Temperature optimum in Plasmodium falciparum: 25 °C (activity assay) [Chhibber 2006, Tasdemir 2006]; 25 °C (assay at) [Kapoor 2009]
Crystal structure in Plasmodium falciparum: crystals are grown by hanging-drop vapour-diffusion, 0.0025 ml protein solution containing 12 mg/ml enzyme in 20 mM sodium/potassium phosphate, pH 8.0, 150 mM NaCl, 0.005 mM NAD+ and 0.006 mM triclosan are mixed with 0.0025 ml reservoir solution at 17°C, optimal reservoir solution contains 19.5% polyethylene glycol 3350 and 230 mM KI, crystals diffract to 2.2 A [Muench 2003]; as binary complex with NADH and as ternary complex with NAD+ and triclosan, crystals diffract to 2.5 A and 2.2 A, respectively [Kapoor 2004a]; in complex with isoniazid and NAD+, hanging drop vapour diffusion method in 2.4 M (NH4)2SO4, 0.1 M MES pH 5.6, at 16°C [Freundlich 2007]; X-ray crystal structures of Plasmodium falciparum enzyme in complex with triclosan variants having different substituted and unsubstituted groups at different key functional locations. 4 and 2' substituted compounds have more interactions with the protein, cofactor, and solvents when compared with triclosan. Substitution at the 2' position of triclosan causes the relocation of a conserved water molecule, leading to an additional hydrogen bond with the inhibitor. 2' and 4' unsubstituted compounds show a movement away from the hydrophobic pocket to compensate for the interactions made by the halogen groups of triclosan [Maity 2010]; mutants A372M, K316A in cimolex with triclosan, to 2.5 and 2.05 A resolution, respectively. The enzyme has a conserved salt bridge which stabilizes the substrate binding loop and appears to be important for the active conformation [Maity 2011]; molecular dynamics simulations of tetrameric enzyme in different states of cofactor and ligand binding. Simulations show fluctuations in the substrate-binding loop and provide data of the pocket volume [Lindert 2012]; in complex with NADH and inhibitors, hanging drop vapor diffusion method [Belluti 2013]
Cloning in Plasmodium falciparum: expression in Escherichia coli [Muench 2003, Kapoor 2004a, Kapoor 2004b, Maity 2011]; the enoyl-[acyl-carrier-protein] reductase gene of Plasmodium falciparum is cloned into a vector coding for the 6 x His tag for expression in Escherichia coli BL21DE3 cells [Chhibber 2006]; for expression in Escherichia coli BL21DE3 CodonPlus-RIL cells [Tasdemir 2006]; expressed in Escherichia coli BL21(DE3) Codon+-RIL cells [Nicola 2007]; expression of the His6-tagged ENR in Escherichia coli BL21 [Kapoor 2009]
Purification in Plasmodium falciparum: recombinant His-tagged pfENR [Muench 2003]; recombinant PfENR [Kapoor 2004a]; recombinant enzyme [Kapoor 2004b]; usung a Ni-NTA agarose column [Chhibber 2006]; using metal-chelate-affinity chromatography and gel filtration [Tasdemir 2006]; Ni-NTA affinity column chromatography [Nicola 2007]; recombinant His6-tagged ENR from Escherichia coli BL21 by nickel affinity chromatography [Kapoor 2009]
Application in Plasmodium falciparum: medicine (antibacterial target) [Chhibber 2006]; medicine (antimalarial target) [Tasdemir 2006]; medicine (anti-malarial target) [Tasdemir 2005]; medicine (epigallocatechin gallate is a promising candidate for the development of tea catechin based antimalarial drugs) [Banerjee 2008]; medicine (enoyl-acyl carrier protein reductase from Plasmodium falciparum is an important target for anti-malarial agents) [Frecer 2009]; medicine (enoyl-acyl carrier protein reductase is a target for anti-malarial drugs) [Morde 2009]
Names used in Plasmodium falciparum: pfENR [Muench 2003, Kapoor 2004a, Banerjee 2008, Frecer 2009, Morde 2009]; FabI [Kirmizibekmez 2004, Tasdemir 2006, Tasdemir 2005, Kumar 2007, Karioti 2008, Banerjee 2008, Morde 2009, Ghattas 2016, Belluti 2013]; enoyl ACP reductase [Chhibber 2006]; enoyl-[acyl-carrier-protein] reductase [Chhibber 2006, Tasdemir 2006, Tasdemir 2005]; ENR [Chhibber 2006, Nicola 2007, Freundlich 2007, Kumar 2007, Banerjee 2008, Morde 2009, Kapoor 2009, Neves 2013, Ghattas 2016, Belluti 2013, Owono Owono 2015]; enoyl-ACP reductase [Tasdemir 2005, Nicola 2007, Karioti 2008, Banerjee 2008, Kapoor 2009, Ghattas 2016, Belluti 2013, Owono Owono 2015]; enoyl acyl carrier protein reductase [Freundlich 2007]; InhA [Freundlich 2007]; enoyl-acyl carrier protein reductase [Kumar 2007, Frecer 2009, Morde 2009, Kapoor 2009, Ghattas 2016, Belluti 2013, Owono Owono 2015]

Protein in Escherichia coli: studied in [Saito 1981, Weeks 1968, Saito 1980, Baldock 1998, Seefeld 2003, Sivaraman 2004, Kitagawa 2007, Takahata 2007, Sampson 2009, Ramnauth 2009, Massengo-Tiasse 2009, Yang 2010, Vick 2015, Ghattas 2016]; wild type and temperature sensitive mutants [Bergler 1996]; fabI (P0AEK4) [Ward 1999, Sivaraman 2003, Protasevich 2004, Chhibber 2006, Rafi 2006, Jordan 2015]; strain ATCC 35218 [Karioti 2008]; fabI (P0AEK4) (gene fabI) [Yao 2010]
Natural substrates and products in Escherichia coli: enoyl esters of acyl-carrier protein + NADH -> ? (last reductive step in fatty acid biosynthesis) [Baldock 1998]; acyl-[acyl-carrier protein] + NAD+ -> trans-2,3-dehydroacyl-[acyl-carrier protein] + NADH + H+ [Chhibber 2006, Kitagawa 2007, Rafi 2006]; enoyl-ACP + NADH + H+ -> acyl-ACP + NAD+ [Sampson 2009]; trans-2,3-dehydracyl-[acyl-carrier protein] + NADH + H+ -> acyl-[acyl-carrier protein] + NAD+ [Massengo-Tiasse 2009]; an acyl-[acyl-carrier protein] + NAD+ -> a trans-2,3-dehydroacyl-[acyl-carrier protein] + NADH + H+ [Vick 2015, Ghattas 2016]
Substrates and products in Escherichia coli: trans-2-decenoyl-[acyl-carrier protein] + NADH -> decanoyl-[acyl-carrier protein] + NAD+ (syn addition via 2Re, 3Si attack on double bond) [Saito 1981]; 2-hexenoyl-[acyl-carrier protein] + NADH -> hexanoyl-[acyl-carrier protein] + NAD+ [Weeks 1968]; 2-octenoyl-[acyl-carrier protein] + NADH -> octanoyl-[acyl-carrier protein] + NAD+ [Weeks 1968]; crotonyl-[acyl-carrier protein] + NADH => butyryl-[acyl-carrier protein] + NAD+ [Weeks 1968]; also active on enoyl-CoA substrates [Weeks 1968]; substrate specificity: acyl chain length C4-C16 [Weeks 1968]; crotonyl-[acyl-carrier protein] + NADH -> butyryl-[acyl-carrier protein] + NAD+ [Saito 1980]; enzyme uses as well NADH as NADPH [Bergler 1996]; trans-2-dodecenoyl-CoA + NADH -> dodecanoyl-CoA + NAD+ [Sivaraman 2003, Sivaraman 2004]; trans-2-octenoyl-N-acetylcysteamine + NADH -> octanoyl-N-acetylcysteamine + NAD+ [Protasevich 2004]; trans-2-dodecenoyl-[acyl-carrier protein] + NADH -> dodecanoyl-ACP + NAD+ [Seefeld 2003]; crotonyl-CoA + NADH + H+ -> butyryl-CoA + NAD+ (activity assay) [Chhibber 2006, Kitagawa 2007]; crotonyl-CoA + NADH + H+ -> butyryl-CoA + NAD+ [Takahata 2007, Karioti 2008, Jordan 2015, Vick 2015]; crotonyl-CoA + NAD+ -> butyryl-CoA + NADH + H+ (activity assay) [Sampson 2009, Ramnauth 2009]; activity detection via measurement of NADPH production by reduction of crotonoyl-CoA [Yao 2010]
Cofactors in Escherichia coli: NADH (absolute specificity) [Weeks 1968]; NADH (transfer of the pro-S hydrogen of NADH (form B)) [Saito 1980]; NADPH [Saito 1980, Bergler 1996]; NADH [Bergler 1996, Sivaraman 2003, Protasevich 2004, Seefeld 2003, Chhibber 2006, Kitagawa 2007, Rafi 2006, Takahata 2007, Karioti 2008, Sampson 2009, Massengo-Tiasse 2009, Jordan 2015, Vick 2015, Ghattas 2016]; NAD+ [Ramnauth 2009, Yao 2010, Vick 2015]
Metals and ions in Escherichia coli: Mg2+ has marginal effects on activity level [Vick 2015]
Activators (+) in Escherichia coli: N-ethylmaleimide (stimulation) [Weeks 1968]
Inhibitors (-) in Escherichia coli: 4-hydroxymercuribenzoate [Weeks 1968]; iodoacetate [Weeks 1968]; 6-methyl-2-(propane-1-sulfonyl)-4a,7a-dihydro-2H-thieno[3,2-d][1,2,3]diazaborinin-1-ol (diazaborine derviative 2b18, 90% loss of NADH-dependent activity, 50% loss of NADPH-dependent activity at 0.52 mM) [Bergler 1996]; palmitoyl-CoA (50% inhibition at 0.0054 mM, competitive inhibition) [Bergler 1996]; [5-chloro-2-(2,4-dichlorophenoxy)phenol] (i.e. triclosan, concentration required for 50% inhibition approximates to 50% of the enzyme concentration, competitive with respect to NADH, uncompetitive with respect to NAD+, inhibition is reversible and promoted by NAD+) [Ward 1999]; 2,4,4'-trichloro-2'-hydroxydiphenyl ether (trivial name triclosan) [Sivaraman 2003]; 2-(2-hydroxyphenoxy)phenol [Protasevich 2004]; 5-ethyl-2(2-hydroxyphenoxy)phenol [Protasevich 2004]; 5-methyl-2(2-hydroxyphenoxy)phenol [Protasevich 2004]; 5-propyl-2(2-hydroxyphenoxy)phenol [Protasevich 2004]; 2-(2-hydroxybenzyl)-phenol (uncompetitive inhibition) [Sivaraman 2004]; 2-(2-hydroxyphenyl)-phenol (uncompetitive inhibition) [Sivaraman 2004]; 2-phenoxyphenol (noncompetitive inhibition) [Sivaraman 2004]; 4-(4-hydroxyphenyl)-phenol (uncompetitive inhibition) [Sivaraman 2004]; 5-chloro-2-(2,4-dichloro-phenoxy)phenol (trivial name triclosan, slow, tight-binding inhibitor) [Sivaraman 2004]; 5-chloro-2-phenoxyphenol (slow binding inhibitor) [Sivaraman 2004]; 5-fluoro-2-phenoxyphenol (slow binding inhibitor) [Sivaraman 2004]; 5-methyl-2-phenoxyphenol (slow binding inhibitor) [Sivaraman 2004]; 3-formyl-2-phenoxy phenol (inhibitory activity with recombinant purified protein, IC50: 0.00130 mM; inhibitory activity with recombinant purified protein, inhibitory activity on cultures of Escherichia coli, IC50: 0.00200 mM) [Chhibber 2006]; 3-hydroxy-4-phenoxy benzoic acid (inhibitory activity on cultures of Escherichia coli, IC50: higher than 0.100 mM; inhibitory activity with recombinant purified protein, IC50: higher than 0.100 mM) [Chhibber 2006]; 3-hydroxy-4-phenoxy benzyl alcohol (inhibitory activity on cultures of Escherichia coli, IC50: higher than 0.100 mM; inhibitory activity with recombinant purified protein, IC50: higher than 0.100 mM) [Chhibber 2006]; 4-(2',4'-dichlorophenoxy)-3-hydroxybenzaldehyde (inhibitory activity on cultures of Escherichia coli, IC50: 0.01434 mM; inhibitory activity with recombinant purified protein, IC50: 0.00183 mM) [Chhibber 2006]; 4-(2',4'-dichlorophenoxy)-3-hydroxybenzoic acid (inhibitory activity on cultures of Escherichia coli, IC50: 0.01916 mM; inhibitory activity with recombinant purified protein, IC50: 0.00225 mM) [Chhibber 2006]
Inhibitors (-) in Escherichia coli: 4-(2',4'-dichlorophenoxy)-3-hydroxybenzyl alcohol (inhibitory activity on cultures of Escherichia coli, IC50: 0.04004 mM; inhibitory activity with recombinant purified protein, IC50: 0.00383 mM) [Chhibber 2006]; 4-(2',4'-dichlorophenoxy)-3-hydroxybenzylchloride (inhibitory activity on cultures of Escherichia coli, IC50: 0.01845 mM; inhibitory activity with recombinant purified protein, IC50: 0.00570 mM) [Chhibber 2006]; 4-(2',4'-dinitrophenoxy)-3-hydroxybenzaldehyde (inhibitory activity on cultures of Escherichia coli, IC50: higher than 0.100 mM; inhibitory activity with recombinant purified protein, IC50: higher than 0.100 mM) [Chhibber 2006]; 4-(2',4'-dinitrophenoxy)-3-hydroxybenzoic acid (inhibitory activity with recombinant purified protein, IC50: higher than 0.100 mM) [Chhibber 2006]; triclosan (inhibitory activity on cultures of Escherichia coli, IC50: 0.00075 mM; inhibitory activity with recombinant purified protein, IC50: 2.01) [Chhibber 2006]; (E)-1-benzyl-2-methyl-3-[2-(pyridin-3-yl)vinyl]-4-pyridone (IC50: higher than 0.100 mM) [Kitagawa 2007]; 1,3-bis(2,6-dichlorobenzyl)-2-methyl-4-pyridone (IC50: 0.0084 mM) [Kitagawa 2007]; 1,3-dibenzyl-2-methyl-4-pyridone (IC50: 0.020 mM) [Kitagawa 2007]; 1-(4-aminobenzyl)-3-(2,6-dichlorobenzyl)-2-methyl-4-pyridone (IC50: 0.00029 mM) [Kitagawa 2007]; 1-benzyl-2-butyl-3-(2,6-dichlorobenzyl)-4-pyridone (IC50: 0.0045 mM) [Kitagawa 2007]; 1-benzyl-2-methyl-3-(2,4,6-trichlorobenzyl)-4-pyridone (IC50: 0.0015 mM) [Kitagawa 2007]; 1-benzyl-2-methyl-3-phenyl-4-pyridone (IC50: 0.0029 mM) [Kitagawa 2007]; 1-benzyl-2-methyl-3-vinyl-4-pyridone (IC50: higher than 0.100 mM) [Kitagawa 2007]; 1-benzyl-2-methyl-3-[2-(pyridin-3-yl)ethyl]-4-pyridone (IC50: higher than 0.100 mM) [Kitagawa 2007]; 1-benzyl-3-(2,4-dichlorobenzyl)-2-methyl-4-pyridone (IC50: 0.0020 mM) [Kitagawa 2007]; 1-benzyl-3-(2,6-dichlorobenzyl)-2-ethyl-4-pyridone (IC50: 0.00078 mM) [Kitagawa 2007]; 1-benzyl-3-(2,6-dichlorobenzyl)-2-methyl-4-pyridone (IC50: 0.00030 mM) [Kitagawa 2007]; 1-benzyl-3-(2,6-difluorobenzyl)-2-methyl-4-pyridone (IC50: 0.0027 mM) [Kitagawa 2007]; 1-benzyl-3-(2,6-dimethylbenzyl)-2-methyl-4-pyridone (IC50: 0.0043 mM) [Kitagawa 2007]; 1-benzyl-3-(2-chloro-6-fluorobenzyl)-2-methyl-4-pyridone (IC50: 0.00039 mM) [Kitagawa 2007]; 1-benzyl-3-(2-chlorobenzyl)-2-methyl-4-pyridone (IC50: 0.0042 mM) [Kitagawa 2007]; 1-benzyl-3-butyl-2-methyl-4-pyridone (IC50: 0.061 mM) [Kitagawa 2007]; 1-butyl-3-(2,6-dichlorobenzyl)-2-methyl-4-pyridone (IC50: 0.00031 mM) [Kitagawa 2007]
Inhibitors (-) in Escherichia coli: 1-cyclohexylmethyl-3-(2,6-dichlorobenzyl)-2-methyl-4-pyridone (IC50: 0.00022 mM) [Kitagawa 2007]; 1-decyl-3-(2,6-dichlorobenzyl)-2-methyl-4-pyridone (IC50: 0.00022 mM) [Kitagawa 2007]; 3-(2,6-dichlorobenzyl)-1,2-dimethyl-4-pyridone (IC50: 0.011 mM) [Kitagawa 2007]; 3-(2,6-dichlorobenzyl)-1-(4-nitrobenzyl)-2-methyl-4-pyridone (IC50: 0.0018 mM) [Kitagawa 2007]; 3-(2,6-dichlorobenzyl)-1-(5-hydroxypentyl)-2-methyl-4-pyridone (IC50: 0.0018 mM) [Kitagawa 2007]; 3-(2,6-dichlorobenzyl)-1-furfuryl-2-methyl-4-pyridone (IC50: 0.00047 mM) [Kitagawa 2007]; 3-(2,6-dichlorobenzyl)-2-methyl-4-pyridone (IC50: 0.120 mM) [Kitagawa 2007]; 3-cyclohexylmethyl-1-benzyl-2-methyl-4-pyridone (IC50: 0.00040 mM) [Kitagawa 2007]; 4-[3-(2,6-dichlorobenzyl)-2-methyl-4-pyridon-1-yl]methylbenzamide (IC50: 0.0025 mM) [Kitagawa 2007]; 4-[3-(2,6-dichlorobenzyl)-2-methyl-4-pyridon-1-yl]methylbenzoic acid (IC50: 0.022 mM) [Kitagawa 2007]; 5-[3-(2,6-dichlorobenzyl)-2-methyl-4-pyridon-1-yl]pentanoic acid (IC50: 0.110 mM) [Kitagawa 2007]; 6-butyl-3-(2,6-dichlorobenzyl)-2-methyl-4-pyridone (IC50: 0.00038 mM) [Kitagawa 2007]; 6-cyclohexylmethyl-3-(2,6-dichlorobenzyl)-2-methyl-4-pyridone (IC50: 0.00029 mM) [Kitagawa 2007]; methyl 4-[3-(2,6-dichlorobenzyl)-2-methyl-4-pyridon-1-yl]methylbenzoate (IC50: 0.00030 mM) [Kitagawa 2007]; triclosan (IC50: 0.00051 mM) [Kitagawa 2007]; 2-(2,4-dichlorophenoxy)-5-chlorophenol (triclosan, dissociation constant of the inhibitor from the enzyme-NAD+ product complex: 7.0 pM) [Rafi 2006]; 2-phenoxyphenol (PP, dissociation constant of the inhibitor from the enzyme-NAD+ product complex: 0.5 microM) [Rafi 2006]; 5-chloro-2-phenoxyphenol (CPP, dissociation constant of the inhibitor from the enzyme-NAD+ product complex: 1.1 pM) [Rafi 2006]; 5-fluoro-2-phenoxyphenol (FPP, dissociation constant of the inhibitor from the enzyme-NAD+ product complex: 1.5 nM) [Rafi 2006]; 1-(3-chlorobenzyl)-3-(2,6-dichlorobenzyl)-2-methylpyridin-4(1H)-one [Takahata 2007]; 3-(2,6-dichlorobenzyl)-2-methyl-1-(2-methyl-2-[[3-(trifluoromethyl)benzyl]sulfanyl]propyl)pyridin-4(1H)-one [Takahata 2007]; 3-(2,6-dichlorobenzyl)-2-methyl-1-(thiophen-2-ylmethyl)pyridin-4(1H)-one [Takahata 2007]; triclosan [Takahata 2007, Sampson 2009, Massengo-Tiasse 2009, Yao 2010, Jordan 2015, Ghattas 2016]; not inhibited by anthecotulide, 4-hydroxyanthecotulide, and 4-acetoxyanthecotulide [Karioti 2008]; (2E)-N-(3-methoxy-2-propoxybenzyl)-N-methyl-3-(1'-methyl-2-oxo-1,4-dihydro-2H-spiro[1,8-naphthyridine-3,4'-piperidin]-6-yl)prop-2-enamide [Sampson 2009]
Inhibitors (-) in Escherichia coli: (2E)-N-(3-methoxy-2-propoxybenzyl)-N-methyl-3-(2-oxo-1,4-dihydro-2H-spiro[1,8-naphthyridine-3,4'-piperidin]-6-yl)prop-2-enamide [Sampson 2009]; (2E)-N-methyl-N-[(1-methyl-1H-indol-2-yl)methyl]-3-(2-oxo-1,4-dihydro-2H-spiro[1,8-naphthyridine-3,4'-piperidin]-6-yl)prop-2-enamide [Sampson 2009]; (2E)-N-methyl-N-[(3-methyl-1-benzofuran-2-yl)methyl]-3-(1'-methyl-2-oxo-1,4-dihydro-2H-spiro[1,8-naphthyridine-3,4'-piperidin]-6-yl)prop-2-enamide [Sampson 2009]; (2E)-N-methyl-N-[(3-methyl-1-benzofuran-2-yl)methyl]-3-(2-oxo-1,4-dihydro-2H-spiro[1,8-naphthyridine-3,4'-piperidin]-6-yl)prop-2-enamide [Sampson 2009]; (2E)-N-methyl-N-[(3-methyl-1-benzothiophen-2-yl)methyl]-3-(1'-methyl-2-oxo-1,4-dihydro-2H-spiro[1,8-naphthyridine-3,4'-piperidin]-6-yl)prop-2-enamide [Sampson 2009]; (2E)-N-methyl-N-[(3-methyl-1-benzothiophen-2-yl)methyl]-3-(2-oxo-1,4-dihydro-2H-spiro[1,8-naphthyridine-3,4'-piperidin]-6-yl)prop-2-enamide [Sampson 2009]; (2E)-N-methyl-N-[(3-methyl-1-benzothiophen-2-yl)methyl]-3-(7-oxo-5,6,7,8-tetrahydro-1,8-naphthyridin-3-yl)prop-2-enamide [Sampson 2009]; (2E)-N-methyl-N-[(3-methyl-1-benzothiophen-2-yl)methyl]-3-[3-(2-morpholin-4-ylethyl)-2-oxo-1,2,3,4-tetrahydropyrido[2,3-d]pyrimidin-6-yl]prop-2-enamide [Sampson 2009]; (2E)-N-[(5-fluoro-3-methyl-1-benzothiophen-2-yl)methyl]-N-methyl-3-(1'-methyl-2-oxo-1,4-dihydro-2H-spiro[1,8-naphthyridine-3,4'-piperidin]-6-yl)prop-2-enamide [Sampson 2009]; cerulenin [Sampson 2009]; (2E)-3-(1,2,3,4,5,6-hexahydropyrido[2,3-b][1,5]diazocin-8-yl)-N-methyl-N-[(3-methyl-1-benzofuran-2-yl)methyl]prop-2-enamide [Ramnauth 2009]; (2E)-N-methyl-N-[(1-methyl-1H-indol-2-yl)methyl]-3-(2-oxo-2,3,4,5-tetrahydro-1H-pyrido[2,3-e][1,4]diazepin-7-yl)prop-2-enamide [Ramnauth 2009]; (2E)-N-methyl-N-[(1-methyl-1H-indol-2-yl)methyl]-3-(4-methyl-2-oxo-2,3,4,5-tetrahydro-1H-pyrido[2,3-e][1,4]diazepin-7-yl)prop-2-enamide [Ramnauth 2009]; (2E)-N-methyl-N-[(1-methyl-1H-indol-2-yl)methyl]-3-(4-oxo-2,3,4,5-tetrahydro-1H-pyrido[2,3-b][1,4]diazepin-8-yl)prop-2-enamide [Ramnauth 2009]; (2E)-N-methyl-N-[(3-methyl-1-benzofuran-2-yl)methyl]-3-(2,3,4,5-tetrahydro-1H-pyrido[2,3-b][1,4]diazepin-8-yl)prop-2-enamide [Ramnauth 2009]; (2E)-N-methyl-N-[(3-methyl-1-benzofuran-2-yl)methyl]-3-(2,3,4,5-tetrahydro-1H-pyrido[2,3-e][1,4]diazepin-7-yl)prop-2-enamide [Ramnauth 2009]; (2E)-N-methyl-N-[(3-methyl-1-benzofuran-2-yl)methyl]-3-(2-oxo-2,3,4,5-tetrahydro-1H-pyrido[2,3-e][1,4]diazepin-7-yl)prop-2-enamide [Ramnauth 2009]; (2E)-N-methyl-N-[(3-methyl-1-benzofuran-2-yl)methyl]-3-(3-oxo-2,3,4,5-tetrahydro-1H-pyrido[2,3-e][1,4]diazepin-7-yl)prop-2-enamide [Ramnauth 2009]
Inhibitors (-) in Escherichia coli: (2E)-N-methyl-N-[(3-methyl-1-benzofuran-2-yl)methyl]-3-(4-oxo-1,2,3,4,5,6-hexahydropyrido[2,3-b][1,5]diazocin-8-yl)prop-2-enamide [Ramnauth 2009]; (2E)-N-methyl-N-[(3-methyl-1-benzofuran-2-yl)methyl]-3-(4-oxo-2,3,4,5-tetrahydro-1H-pyrido[2,3-b][1,4]diazepin-8-yl)prop-2-enamide [Ramnauth 2009]; (2E)-N-methyl-N-[(3-methyl-1-benzothiophen-2-yl)methyl]-3-(2,3,4,5-tetrahydro-1H-pyrido[2,3-b][1,4]diazepin-8-yl)prop-2-enamide [Ramnauth 2009]; (2E)-N-methyl-N-[(3-methyl-1-benzothiophen-2-yl)methyl]-3-(2,3,4,5-tetrahydro-1H-pyrido[2,3-e][1,4]diazepin-7-yl)prop-2-enamide [Ramnauth 2009]; (2E)-N-methyl-N-[(3-methyl-1H-indol-2-yl)methyl]-3-(4-oxo-2,3,4,5-tetrahydro-1H-pyrido[2,3-b][1,4]diazepin-8-yl)prop-2-enamide [Ramnauth 2009]; (2E)-N-[(5-fluoro-3-methyl-1-benzothiophen-2-yl)methyl]-N-methyl-3-(4-oxo-2,3,4,5-tetrahydro-1H-pyrido[2,3-b][1,4]diazepin-8-yl)prop-2-enamide [Ramnauth 2009]; indole [Ramnauth 2009]; diazaborine [Massengo-Tiasse 2009, Jordan 2015]; isoniazid [Massengo-Tiasse 2009]; curcumin (i.e. (E,E)-1,7-bis(4-hydroxy-3-methoxyphenyl)-1,6-heptadiene-3,5-dione, an uncompetitive inhibition of FabI, shows antibacterial activity against Escherichia coli, sensitivity is decreased in FabI-overexpressing Escherichia coli) [Yao 2010]; genistein (i.e. 4',5,7-trihydroxyisoflavone) [Yao 2010]; imperatorin (i.e. 9-[(3-methyl-2-buten-1-yl)oxy]-7H-furo[3,2-g][1]benzopyran-7-one) [Yao 2010]; luteolin (i.e. 3',4',5,7-tetrahydroxyflavone, uncompetitive inhibition of FabI, sensitivity is decreased in FabI-overexpressing Escherichia coli) [Yao 2010]; MMIC50 values of the natural inhibitors, overview [Yao 2010]; polydatin (i.e. 3,4',5-trihydroxystilbene-3-beta-D-glucopyranoside) [Yao 2010]; 1-hydroxy-2,3,1-benzodiazaborinine-2(1H)-carbothioamide [Jordan 2015]; 2-(toluene-4-sulfonyl)-2H-benzo[d][1,2,3]diazaborinin-1-ol [Jordan 2015]; 2-methylsulfonyl-6-methylbenzodiazaborine [Jordan 2015]; 2-methylsulfonyl-benzodiazaborine [Jordan 2015]; 2-[amino(hydroxy)methyl]-2,3,1-benzodiazaborinin-1(2H)-ol [Jordan 2015]; 5,11-dimethyl-8H-[2,3,1]benzodiazaborinino[2',1':5,6][1,3,5,2,6]oxadiazadiborinino[2,3-a][2,3,1]benzodiazaborinin-8-one [Jordan 2015]; 6-methyl-2(propane-1-sulfonyl)-2H-thieno[3,2-d][1,2,3]diazaborinin-1-ol [Jordan 2015]; [oxydi(2,3,1-benzodiazaborinine-1,2-diyl)]bis[(pyridin-4-yl)methanone] [Jordan 2015]; acetoacetyl-CoA (about 20% inhibition at 0.2 mM) [Vick 2015]; decanoyl-CoA (about 15% inhibition at 0.2 mM) [Vick 2015]; lauroyl-CoA (about 50% inhibition at 0.2 mM) [Vick 2015]
Inhibitors (-) in Escherichia coli: not inhibited by 3-hydroxybutyryl-CoA, butyryl-CoA, hexanoyl-CoA, octanoyl-CoA [Vick 2015]; myristoyl-CoA (about 80% inhibition at 0.2 mM) [Vick 2015]; palmitic acid [Vick 2015]; palmitoyl-CoA (nearly 50% inhibition at 0.02 mM) [Vick 2015]; stearoyl-CoA (about 40% inhibition at 0.2 mM) [Vick 2015]
Ki in Escherichia coli: 0.02 mM for palmitoyl-CoA [Bergler 1996]; 0.00062 mM for 3-formyl-2-phenoxy phenol [Chhibber 2006]; 0.00099 mM for triclosan [Chhibber 2006]; 0.001 mM for 4-(2',4'-dichlorophenoxy)-3-hydroxybenzaldehyde [Chhibber 2006]; 0.0013 mM for 4-(2',4'-dichlorophenoxy)-3-hydroxybenzoic acid [Chhibber 2006]; 0.00185 mM for 4-(2',4'-dichlorophenoxy)-3-hydroxybenzyl alcohol [Chhibber 2006]; 0.00275 mM for 4-(2',4'-dichlorophenoxy)-3-hydroxybenzylchloride [Chhibber 2006]; 0.0000004 mM for (2E)-N-methyl-N-[(3-methyl-1-benzothiophen-2-yl)methyl]-3-(2-oxo-1,4-dihydro-2H-spiro[1,8-naphthyridine-3,4'-piperidin]-6-yl)prop-2-enamide [Sampson 2009]; 0.0000007 mM for (2E)-N-methyl-N-[(3-methyl-1-benzothiophen-2-yl)methyl]-3-[3-(2-morpholin-4-ylethyl)-2-oxo-1,2,3,4-tetrahydropyrido[2,3-d]pyrimidin-6-yl]prop-2-enamide [Sampson 2009]; 0.0000018 mM for (2E)-N-methyl-N-[(3-methyl-1-benzofuran-2-yl)methyl]-3-(1'-methyl-2-oxo-1,4-dihydro-2H-spiro[1,8-naphthyridine-3,4'-piperidin]-6-yl)prop-2-enamide [Sampson 2009]; 0.0000024 mM for (2E)-N-methyl-N-[(3-methyl-1-benzothiophen-2-yl)methyl]-3-(1'-methyl-2-oxo-1,4-dihydro-2H-spiro[1,8-naphthyridine-3,4'-piperidin]-6-yl)prop-2-enamide [Sampson 2009]; 0.000007 mM for (2E)-N-methyl-N-[(3-methyl-1-benzothiophen-2-yl)methyl]-3-[3-(2-morpholin-4-ylethyl)-2-oxo-1,2,3,4-tetrahydropyrido[2,3-d]pyrimidin-6-yl]prop-2-enamide [Sampson 2009]; 0.000017 mM for (2E)-N-methyl-N-[(3-methyl-1-benzofuran-2-yl)methyl]-3-(2-oxo-1,4-dihydro-2H-spiro[1,8-naphthyridine-3,4'-piperidin]-6-yl)prop-2-enamide [Sampson 2009]; 0.000024 mM for (2E)-N-[(5-fluoro-3-methyl-1-benzothiophen-2-yl)methyl]-N-methyl-3-(1'-methyl-2-oxo-1,4-dihydro-2H-spiro[1,8-naphthyridine-3,4'-piperidin]-6-yl)prop-2-enamide [Sampson 2009]; 0.000055 mM for (2E)-N-(3-methoxy-2-propoxybenzyl)-N-methyl-3-(1'-methyl-2-oxo-1,4-dihydro-2H-spiro[1,8-naphthyridine-3,4'-piperidin]-6-yl)prop-2-enamide [Sampson 2009]; 0.000009 mM for (2E)-N-methyl-N-[(3-methyl-1-benzothiophen-2-yl)methyl]-3-(2,3,4,5-tetrahydro-1H-pyrido[2,3-e][1,4]diazepin-7-yl)prop-2-enamide [Ramnauth 2009]; 0.000012 mM for (2E)-N-methyl-N-[(3-methyl-1-benzofuran-2-yl)methyl]-3-(2,3,4,5-tetrahydro-1H-pyrido[2,3-b][1,4]diazepin-8-yl)prop-2-enamide [Ramnauth 2009]; 0.000014 mM for (2E)-N-methyl-N-[(3-methyl-1-benzofuran-2-yl)methyl]-3-(2,3,4,5-tetrahydro-1H-pyrido[2,3-e][1,4]diazepin-7-yl)prop-2-enamide [Ramnauth 2009]; 0.000014 mM for (2E)-N-methyl-N-[(3-methyl-1-benzothiophen-2-yl)methyl]-3-(2,3,4,5-tetrahydro-1H-pyrido[2,3-b][1,4]diazepin-8-yl)prop-2-enamide [Ramnauth 2009]
Ki in Escherichia coli: 0.000016 mM for (2E)-3-(1,2,3,4,5,6-hexahydropyrido[2,3-b][1,5]diazocin-8-yl)-N-methyl-N-[(3-methyl-1-benzofuran-2-yl)methyl]prop-2-enamide [Ramnauth 2009]; 0.000025 mM for (2E)-N-methyl-N-[(3-methyl-1-benzofuran-2-yl)methyl]-3-(4-oxo-2,3,4,5-tetrahydro-1H-pyrido[2,3-b][1,4]diazepin-8-yl)prop-2-enamide [Ramnauth 2009]; 0.000025 mM for (2E)-N-[(5-fluoro-3-methyl-1-benzothiophen-2-yl)methyl]-N-methyl-3-(4-oxo-2,3,4,5-tetrahydro-1H-pyrido[2,3-b][1,4]diazepin-8-yl)prop-2-enamide [Ramnauth 2009]; 0.000029 mM for (2E)-N-methyl-N-[(3-methyl-1-benzofuran-2-yl)methyl]-3-(2-oxo-2,3,4,5-tetrahydro-1H-pyrido[2,3-e][1,4]diazepin-7-yl)prop-2-enamide [Ramnauth 2009]; 0.00003 mM for (2E)-N-methyl-N-[(3-methyl-1-benzofuran-2-yl)methyl]-3-(4-oxo-1,2,3,4,5,6-hexahydropyrido[2,3-b][1,5]diazocin-8-yl)prop-2-enamide [Ramnauth 2009]; 0.000039 mM for (2E)-N-methyl-N-[(3-methyl-1-benzofuran-2-yl)methyl]-3-(3-oxo-2,3,4,5-tetrahydro-1H-pyrido[2,3-e][1,4]diazepin-7-yl)prop-2-enamide [Ramnauth 2009]; 0.000136 mM for (2E)-N-methyl-N-[(1-methyl-1H-indol-2-yl)methyl]-3-(4-oxo-2,3,4,5-tetrahydro-1H-pyrido[2,3-b][1,4]diazepin-8-yl)prop-2-enamide [Ramnauth 2009]; 0.00015 mM for indole [Ramnauth 2009]; 0.00033 mM for (2E)-N-methyl-N-[(1-methyl-1H-indol-2-yl)methyl]-3-(2-oxo-2,3,4,5-tetrahydro-1H-pyrido[2,3-e][1,4]diazepin-7-yl)prop-2-enamide [Ramnauth 2009]; 0.00084 mM for (2E)-N-methyl-N-[(3-methyl-1H-indol-2-yl)methyl]-3-(4-oxo-2,3,4,5-tetrahydro-1H-pyrido[2,3-b][1,4]diazepin-8-yl)prop-2-enamide [Ramnauth 2009]; inhibition kinetics, overview [Yao 2010]; 0.0071 mM for luteolin (pH 7.5, 22°C) [Yao 2010]; 0.015 mM for curcumin (pH 7.5, 22°C) [Yao 2010]; 0.0054 mM for palmitic acid (at pH 7.5 and 30°C) [Vick 2015]; 0.9 mM for decanoyl-CoA (at pH 7.5 and 30°C) [Vick 2015]

References:
[Saito 1981] Saito, K.; Kawaguchi, A.; Seyama, Y.; Yamakawa, T.; Okuda, S. Steric course of reaction catalyzed by the enoyl acyl-carrier-protein reductase of Escherichia coli (1981), Eur. J. Biochem., 116, 581-586.
[Weeks 1968] Weeks, G.; Wakil, S.J. Studies on the mechanism of fatty acid synthesis. 18. Preparation and general properties of the enoyl acyl carrier protein reductases from Escherichia coli (1968), J. Biol. Chem., 243, 1180-1189.
[Saito 1980] Saito, K.; Kawaguchi, A.; Okuda, S.; Seyama, Y.; Yamakawa, T. Incorporation of hydrogen atoms from deuterated water and stereospecifically deuterium-labeled nicotin amide nucleotides into fatty acids with the Escherichia coli fatty acid synthetase system (1980), Biochim. Biophys. Acta, 618, 202-213.
[Bergler 1996] Bergler, H.; Fuchsbichler, S.; Hoegenauer, G.; Turnowsky, F. The enoyl-[acyl-carrier-protein] reductase (FabI) of Escherichia coli, which catalyzes a key regulatory step in fatty acid biosynthesis, accepts NADH and NADPH as cofactors and is inhibited by palmitoyl-CoA (1996), Eur. J. Biochem., 242, 689-694.
[Baldock 1998] Baldock, C.; Rafferty, J.B.; Stuitje, A.R.; Slabas, A.R.; Rice, D.W. The x-ray structure of Escherichia coli enoyl reductase with bound NAD+ at 2.1 ANG resolution (1998), J. Mol. Biol., 284, 1529-1546.
[Ward 1999] Ward, W.H.J.; Holdgate, G.A.; Rowsell, S.; McLean, E.G.; Pauptit, R.A.; Clayton, E.; Nichols, W.W.; Colls, J.G.; Minshull, C.A.; Jude, D.A.; Mistry, A.; Timms, D.; Camble, R.; Hales, N.J.; Britton, C.J.; Taylor, I.W.F. Kinetic and structural characteristics of the inhibition of enoyl (acyl carrier protein) reductase by triclosan (1999), Biochemistry, 38, 12514-12525.
[Muench 2003] Muench, S.P.; Rafferty, J.B.; McLeod, R.; Rice, D.W.; Prigge, S.T. Expression, purification and crystallization of the Plasmodium falciparum enoyl reductase (2003), Acta Crystallogr. Sect. D, 59, 1246-1248.
[Kapoor 2004a] Kapoor, M.; Mukhi, P.L.; Surolia, N.; Suguna, K.; Surolia, A. Kinetic and structural analysis of the increased affinity of enoyl-ACP (acyl-carrier protein) reductase for triclosan in the presence of NAD+ (2004), Biochem. J., 381, 725-733.
[Kapoor 2004b] Kapoor, M.; Gopalakrishnapai, J.; Surolia, N.; Surolia, A. Mutational analysis of the triclosan-binding region of enoyl-ACP (acyl-carrier protein) reductase from Plasmodium falciparum (2004), Biochem. J., 381, 735-741.
[Sivaraman 2003] Sivaraman, S.; Zwahlen, J.; Bell, A.F.; Hedstrom, L.; Tonge, P.J. Structure-activity studies of the inhibition of FabI, the enoyl reductase from Escherichia coli, by triclosan: kinetic analysis of mutant FabIs (2003), Biochemistry, 42, 4406-4413.
[Protasevich 2004] Protasevich, II; Brouillette, C.G.; Snow, M.E.; Dunham, S.; Rubin, J.R.; Gogliotti, R.; Siegel, K. Role of inhibitor aliphatic chain in the thermodynamics of inhibitor binding to Escherichia coli enoyl-ACP reductase and the Phe203Leu mutant: a proposed mechanism for drug resistance (2004), Biochemistry, 43, 13380-13389.
[Seefeld 2003] Seefeld, M.A.; Miller, W.H.; Newlander, K.A.; Burgess, W.J.; DeWolf, W.E., Jr.; Elkins, P.A.; Head, M.S.; Jakas, D.R.; Janson, C.A.; Keller, P.M.; Manley, P.J.; Moore, T.D.; Payne, D.J.; Pearson, S.; Polizzi, B.J.; Qiu, X.; Rittenhouse, S.F.; Uzinskas, I.N.; Wallis, N.G.; Huffman, W.F. Indole naphthyridinones as inhibitors of bacterial enoyl-ACP reductases FabI and FabK (2003), J. Med. Chem., 46, 1627-1635.
[Sivaraman 2004] Sivaraman, S.; Sullivan, T.J.; Johnson, F.; Novichenok, P.; Cui, G.; Simmerling, C.; Tonge, P.J. Inhibition of the bacterial enoyl reductase FabI by triclosan: a structure-reactivity analysis of FabI inhibition by triclosan analogues (2004), J. Med. Chem., 47, 509-518.
[Kirmizibekmez 2004] Kirmizibekmez, H.; Calis, I.; Perozzo, R.; Brun, R.; Donmez, A.A.; Linden, A.; Ruedi, P.; Tasdemir, D. Inhibiting activities of the secondary metabolites of Phlomis brunneogaleata against parasitic protozoa and plasmodial enoyl-ACP reductase, a crucial enzyme in fatty acid biosynthesis (2004), Planta Med., 70, 711-717.
[Chhibber 2006] Chhibber, M.; Kumar, G.; Parasuraman, P.; Ramya, T.N.; Surolia, N.; Surolia, A. Novel diphenyl ethers: design, docking studies, synthesis and inhibition of enoyl ACP reductase of Escherichia coli and Escherichia coli (2006), Bioorg. Med. Chem., 14, 8086-8098.
[Kitagawa 2007] Kitagawa, H.; Kumura, K.; Takahata, S.; Iida, M.; Atsumi, K. 4-Pyridone derivatives as new inhibitors of bacterial enoyl-ACP reductase FabI (2007), Bioorg. Med. Chem., 15, 1106-1116.
[Tasdemir 2006] Tasdemir, D.; Lack, G.; Brun, R.; Rueedi, P.; Scapozza, L.; Perozzo, R. Inhibition of Plasmodium falciparum fatty acid biosynthesis: evaluation of FabG, FabZ, and FabI as drug targets for flavonoids (2006), J. Med. Chem., 49, 3345-3353.
[Rafi 2006] Rafi, S.B.; Cui, G.; Song, K.; Cheng, X.; Tonge, P.J.; Simmerling, C. Insight through molecular mechanics Poisson-Boltzmann surface area calculations into the binding affinity of triclosan and three analogues for FabI, the E. coli enoyl reductase (2006), J. Med. Chem., 49, 4574-4580.
[Tasdemir 2005] Tasdemir, D.; Guener, N.D.; Perozzo, R.; Brun, R.; Doenmez, A.A.; Calis, I.; Rueedi, P. Anti-protozoal and plasmodial FabI enzyme inhibiting metabolites of Scrophularia lepidota roots (2005), Phytochemistry, 66, 355-362.
[Nicola 2007] Nicola, G.; Smith, C.A.; Lucumi, E.; Kuo, M.R.; Karagyozov, L.; Fidock, D.A.; Sacchettini, J.C.; Abagyan, R. Discovery of novel inhibitors targeting enoyl-acyl carrier protein reductase in Plasmodium falciparum by structure-based virtual screening (2007), Biochem. Biophys. Res. Commun., 358, 686-691.
[Takahata 2007] Takahata, S.; Iida, M.; Yoshida, T.; Kumura, K.; Kitagawa, H.; Hoshiko, S. Discovery of 4-pyridone derivatives as specific inhibitors of enoyl-acyl carrier protein reductase (FabI) with antibacterial activity against Staphylococcus aureus (2007), J. Antibiot., 60, 123-128.
[Freundlich 2007] Freundlich, J.S.; Wang, F.; Tsai, H.C.; Kuo, M.; Shieh, H.M.; Anderson, J.W.; Nkrumah, L.J.; Valderramos, J.C.; Yu, M.; Kumar, T.R.; Valderramos, S.G.; Jacobs, W.R.; Schiehser, G.A.; Jacobus, D.P.; Fidock, D.A.; Sacchettini, J.C. X-ray structural analysis of Plasmodium falciparum enoyl acyl carrier protein reductase as a pathway toward the optimization of triclosan antimalarial efficacy (2007), J. Biol. Chem., 282, 25436-25444.
[Kumar 2007] Kumar, G.; Parasuraman, P.; Sharma, S.K.; Banerjee, T.; Karmodiya, K.; Surolia, N.; Surolia, A. Discovery of a rhodanine class of compounds as inhibitors of Plasmodium falciparum enoyl-acyl carrier protein reductase (2007), J. Med. Chem., 50, 2665-2675.
[Karioti 2008] Karioti, A.; Skaltsa, H.; Zhang, X.; Tonge, P.J.; Perozzo, R.; Kaiser, M.; Franzblau, S.G.; Tasdemir, D. Inhibiting enoyl-ACP reductase (FabI) across pathogenic microorganisms by linear sesquiterpene lactones from Anthemis auriculata (2008), Phytomedicine, 15, 1125-1129.
[Banerjee 2008] Banerjee, T.; Sharma, S.K.; Surolia, N.; Surolia, A. Epigallocatechin gallate is a slow-tight binding inhibitor of enoyl-ACP reductase from Plasmodium falciparum (2008), Biochem. Biophys. Res. Commun., 377, 1238-1242.
[Sampson 2009] Sampson, P.B.; Picard, C.; Handerson, S.; McGrath, T.E.; Domagala, M.; Leeson, A.; Romanov, V.; Awrey, D.E.; Thambipillai, D.; Bardouniotis, E.; Kaplan, N.; Berman, J.M.; Pauls, H.W. Spiro-naphthyridinone piperidines as inhibitors of S. aureus and E. coli enoyl-ACP reductase (FabI) (2009), Bioorg. Med. Chem. Lett., 19, 5355-5358.
[Ramnauth 2009] Ramnauth, J.; Surman, M.D.; Sampson, P.B.; Forrest, B.; Wilson, J.; Freeman, E.; Manning, D.D.; Martin, F.; Toro, A.; Domagala, M.; Awrey, D.E.; Bardouniotis, E.; Kaplan, N.; Berman, J.; Pauls, H.W. 2,3,4,5-Tetrahydro-1H-pyrido[2,3-b and e][1,4]diazepines as inhibitors of the bacterial enoyl ACP reductase, FabI (2009), Bioorg. Med. Chem. Lett., 19, 5359-5362.
[Massengo-Tiasse 2009] Massengo-Tiasse, R.P.; Cronan, J.E. Diversity in enoyl-acyl carrier protein reductases (2009), Cell. Mol. Life Sci., 66, 1507-1517.
[Frecer 2009] Frecer, V.; Megnassan, E.; Miertus, S. Design and in silico screening of combinatorial library of antimalarial analogs of triclosan inhibiting Plasmodium falciparum enoyl-acyl carrier protein reductase (2009), Eur. J. Med. Chem., 44, 3009-3019.
[Morde 2009] Morde, V.A.; Shaikh, M.S.; Pissurlenkar, R.R.; Coutinho, E.C. Molecular modeling studies, synthesis, and biological evaluation of Plasmodium falciparum enoyl-acyl carrier protein reductase (PfENR) inhibitors (2009), Mol. Divers., 13, 501-517.
[Yao 2010] Yao, J.; Zhang, Q.; Min, J.; He, J.; Yu, Z. Novel enoyl-ACP reductase (FabI) potential inhibitors of Escherichia coli from Chinese medicine monomers (2010), Bioorg. Med. Chem. Lett., 20, 56-59.
[Kapoor 2009] Kapoor, N.; Banerjee, T.; Babu, P.; Maity, K.; Surolia, N.; Surolia, A. Design, development, synthesis, and docking analysis of 2-substituted triclosan analogs as inhibitors for Plasmodium falciparum enoyl-ACP reductase (2009), IUBMB Life, 61, 1083-1091.
[Yang 2010] Yang, H.; He, J.; Hu, F.; Zheng, C.; Yu, Z. Detection of Escherichia coli enoyl-ACP reductase using biarsenical-tetracysteine motif (2010), Bioconjug. Chem., 21, 1341-1348.
[Neves 2013] Neves, B.J.; Bueno, R.V.; Braga, R.C.; Andrade, C.H. Discovery of new potential hits of Plasmodium falciparum enoyl-ACP reductase through ligand- and structure-based drug design approaches (2013), Bioorg. Med. Chem. Lett., 23, 2436-2441.
[Maity 2010] Maity, K.; Bhargav, S.P.; Sankaran, B.; Surolia, N.; Surolia, A.; Suguna, K. X-ray crystallographic analysis of the complexes of enoyl acyl carrier protein reductase of Plasmodium falciparum with triclosan variants to elucidate the importance of different functional groups in enzyme inhibition (2010), IUBMB Life, 62, 467-476.
[Maity 2011] Maity, K.; Banerjee, T.; Prabakaran, N.; Surolia, N.; Surolia, A.; Suguna, K. Effect of substrate binding loop mutations on the structure, kinetics, and inhibition of enoyl acyl carrier protein reductase from Plasmodium falciparum (2011), IUBMB Life, 63, 30-41.
[Lindert 2012] Lindert, S.; McCammon, J.A. Dynamics of Plasmodium falciparum enoyl-ACP reductase and implications on drug discovery (2012), Protein Sci., 21, 1734-1745.
[Jordan 2015] Jordan, C.A.; Sandoval, B.A.; Serobyan, M.V.; Gilling, D.H.; Groziak, M.P.; Xu, H.H.; Vey, J.L. Crystallographic insights into the structure-activity relationships of diazaborine enoyl-ACP reductase inhibitors (2015), Acta Crystallogr. Sect. F, 71, 1521-1530.
[Vick 2015] Vick, J.E.; Clomburg, J.M.; Blankschien, M.D.; Chou, A.; Kim, S.; Gonzalez, R. Escherichia coli enoyl-acyl carrier protein reductase (FabI) supports efficient operation of a functional reversal of ?-oxidation cycle (2015), Appl. Environ. Microbiol., 81, 1406-1416.
[Ghattas 2016] Ghattas, M.A.; Mansour, R.A.; Atatreh, N.; Bryce, R.A. Analysis of enoyl-acyl carrier protein reductase structure and interactions yields an efficient virtual screening approach and suggests a potential allosteric site (2016), Chem. Biol. Drug Des., 87, 131-142.
[Belluti 2013] Belluti, F.; Perozzo, R.; Lauciello, L.; Colizzi, F.; Kostrewa, D.; Bisi, A.; Gobbi, S.; Rampa, A.; Bolognesi, M.L.; Recanatini, M.; Brun, R.; Scapozza, L.; Cavalli, A. Design, synthesis, and biological and crystallographic evaluation of novel inhibitors of Plasmodium falciparum enoyl-ACP-reductase (PfFabI) (2013), J. Med. Chem., 56, 7516-7526.
[Owono Owono 2015] Owono Owono, L.C.; Ntie-Kang, F.; Keita, M.; Megnassan, E.; Frecer, V.; Miertus, S. Virtually designed triclosan-based inhibitors of enoyl-acyl carrier protein reductase of Mycobacterium tuberculosis and of Plasmodium falciparum (2015), Mol. Inform., 34, 292-307.